Organism: Bacteroides ovatus ATCC 8483
Source: RegPrecise 3
Regulator type: RNA regulatory element
Size: 25 genes in 7 operons
Method: comparative genomics reconstruction; positions are relative to the first gene's start codon

Regulated operons:
Operon nrdD2-nrdG2
  Element: ACTTTGCCGCCAACA... at -350 (score 89.9)
  nrdD2 (BACOVA_00801): Ribonucleotide reductase of class III (anaerobic), large subunit (EC 1.17.4.2)
  nrdG2 (BACOVA_00802): Ribonucleotide reductase of class III (anaerobic), activating protein (EC 1.97.1.4)
Operon nrdD-nrdG
  Element: TCTTTGTATCTGGTT... at -227 (score 86.3)
  nrdD (BACOVA_01422): Ribonucleotide reductase of class III (anaerobic), large subunit (EC 1.17.4.2)
  nrdG (BACOVA_01423): Ribonucleotide reductase of class III (anaerobic), activating protein (EC 1.97.1.4)
Operon BACOVA_04709-BACOVA_04708-BACOVA_04707-BACOVA_04706-btuB2-btuF2-btuC2-btuD2-BACOVA_04701-BACOVA_04700
  Element: CTTAACTTTGCACCA... at -352 (score 102.5)
  BACOVA_04709: Hypothetical protein
  BACOVA_04708: Putative cell surface protein
  BACOVA_04707: Putative cell wall biogenesis protein secretory protein
  BACOVA_04706: Putative surface layer protein secretory protein
  btuB2 (BACOVA_04705): Outer membrane vitamin B12 receptor BtuB
  btuF2 (BACOVA_04704): Vitamin B12 ABC transporter, B12-binding component BtuF1
  btuC2 (BACOVA_04703): Vitamin B12 ABC transporter, permease component BtuC1
  btuD2 (BACOVA_04702): Vitamin B12 ABC transporter, ATPase component
  BACOVA_04701: Putative membrane protein
  BACOVA_04700: Probable integral membrane protein
Operon pccC-pccA-pccB
  Element: TATCTTTGCCCCCCG... at -316 (score 90.5)
  pccC (BACOVA_01465): Biotin carboxylase of propionyl-CoA carboxylase (EC 6.3.4.14)
  pccA (BACOVA_01464): Biotin carboxyl carrier protein of propionyl-CoA carboxylase
  pccB (BACOVA_01463): Propionyl-CoA carboxylase beta chain (EC 6.4.1.3)
Operon cbtD
  Element: CTATCTTTGCCCCTG... at -425 (score 93.6)
  cbtD (BACOVA_03267): Predicted cobalt transporter in Bacteroides_Porphyromonas
Operon btuB1-BACOVA_04220-BACOVA_04221
  Element: TATCTTTGTCGCGCA... at -382 (score 97)
  btuB1 (BACOVA_04219): Outer membrane vitamin B12 receptor BtuB
  BACOVA_04220: Hypothetical protein
  BACOVA_04221: Hypothetical protein
Operon btuB1-BACOVA_03264-BACOVA_03263-BACOVA_03262
  Element: TCTAACTTTGTGCCA... at -536 (score 85.5)
  btuB1 (BACOVA_03265): Outer membrane vitamin B12 receptor BtuB
  BACOVA_03264: Hypothetical protein
  BACOVA_03263: Hypothetical protein
  BACOVA_03262: Putative cell surface protein

Regulon: Cobalamin regulon
Biological process: Cobalamin biosynthesis
Effector: Adenosylcobalamin
Regulator family: RF00174
Regulog: Cobalamin - Bacteroidaceae
